Possible Homo sapiens genes, matched automatically to the figure's text: BMPR2, ACVR2A, TGFBR2

Caption: The TGF beta SMAD-dependent signaling pathway. The diagram shows some of the major components of the TGFβ signaling pathway. SMAD-dependents signal transduction is initiated with the binding of the ligands (e.g., TGFβ, BMP, activins etc.) to the serine/threonine type II receptor that phosphorylates and activates the type I receptor which causes dimerization of the type II and type I receptors in a heterotetrameric complex. The signal is then propagated to the nucleus through phosphorylation of SMAD transcription factors. The image represents only few of the ligands/receptors/SMADs possible signal transduction combinations.
Paper: Endoplasmic Reticulum Associated Protein Degradation (ERAD) in the Pathology of Diseases Related to TGFβ Signaling Pathway: Future Therapeutic Perspectives. Nesrin Gariballa, et al. Front Mol Biosci. 2020;7:575608. PMC7658374, F1
Pathway figure: TGF beta SMAD-dependent signaling pathway
